fos-like antigen 2
KEGG ortholog K09030
Symbol: FOSL2

Pathways:
Osteoclast differentiation (map04380)

Diseases:
Aplasia cutis-enamel dysplasia syndrome (H02827)

Functional classification:
KEGG Orthology (KO) > Brite Hierarchies > Protein families: genetic information processing > Transcription factors
Transcription factors > Eukaryotic type > Basic leucine zipper (bZIP) > AP-1(-like) components, Fos

Genes in model organisms:
Homo sapiens (human): FOSL2
Mus musculus (house mouse): Fosl2
Rattus norvegicus (rat): Fosl2
Danio rerio (zebrafish): fosl2, fosl2l

References:
Chang W et al. Fos-related antigen 2 controls protein kinase A-induced CCAAT/enhancer-binding protein beta expression in osteoblasts. J Biol Chem 279:42438-44 (2004) doi:10.1074/jbc.M405549200
